Pathway: dimethylallyl diphosphate biosynthesis
Organism: Chlorobium phaeobacteroides (strain BS1)

Class: Isoprenoid biosynthesis

Sub-pathway: dimethylallyl diphosphate from (2E)-4-hydroxy-3-methylbutenyl diphosphate
Step 1 of 1: 4-hydroxy-3-methylbut-2-enyl diphosphate reductase, gene ispH (Cphamn1_0456), UniProt B3EM42, EC 1.17.7.4
  isopentenyl diphosphate + 2 oxidized [2Fe-2S]-[ferredoxin] + H2O = (2E)-4-hydroxy-3-methylbut-2-enyl diphosphate + 2 reduced [2Fe-2S]-[ferredoxin] + 2 H(+) [RHEA:24488]
  dimethylallyl diphosphate + 2 oxidized [2Fe-2S]-[ferredoxin] + H2O = (2E)-4-hydroxy-3-methylbut-2-enyl diphosphate + 2 reduced [2Fe-2S]-[ferredoxin] + 2 H(+) [RHEA:24825]
  Cofactors: [4Fe-4S] cluster
  Function: Catalyzes the conversion of 1-hydroxy-2-methyl-2-(E)-butenyl 4-diphosphate (HMBPP) into a mixture of isopentenyl diphosphate (IPP) and dimethylallyl diphosphate (DMAPP). Acts in the terminal step of the DOXP/MEP pathway for isoprenoid precursor biosynthesis.
  Evidence for the pathway: by sequence model
